Stem Cell-Based Therapies for Inflammatory Bowel Disease
Stem Cell-Based Therapies for Inflammatory Bowel Disease. Hua-Min Zhang, et al. Int J Mol Sci. 2022 Aug;23(15):8494. PMC9368934, F2

Regulation of oxidative stress through Nrf2 signaling pathway.

Automatic matches of the figure's words to Homo sapiens gene names (unchecked): KEAP1, MAF, MPO, CAT
